ModelSEED biochemistry: compounds

N-terminal N(6)-hexadecanoylglycyl-[protein] (cpd42875): reaction: Palmitoyl-CoA + N-terminal glycyl-[protein] <=> CoA + H+ + N-terminal N(6)-hexadecanoylglycyl-[protein] (rxn54736)
3-O-[N-acetyl-beta-D-glucosaminyl-(1->6)-N-acetyl-alpha-D-glucosaminyl]-L-seryl-[protein] (cpd42880): reaction: UDP-N-acetylglucosamine + 3-O-[N-acetyl-alpha-D-glucosaminyl]-L-seryl-[protein] <=> UDP + H+ + 3-O-[N-acetyl-beta-D-glucosaminyl-(1->6)-N-acetyl-alpha-D-glucosaminyl]-L-seryl-[protein] (rxn54746)
O-octanoyl-L-seryl-[protein] (cpd42882): reaction: Octanoyl-CoA + L-seryl-[protein] <=> CoA + O-octanoyl-L-seryl-[protein] (rxn54767)
O-octanoyl-L-threonyl-[protein] (cpd42883): reaction: Octanoyl-CoA + L-threonyl-[protein] <=> CoA + O-octanoyl-L-threonyl-[protein] (rxn54768)
O-decanoyl-L-seryl-[protein] (cpd42884): reaction: Decanoyl-CoA + L-seryl-[protein] <=> CoA + O-decanoyl-L-seryl-[protein] (rxn54769)
a (8S,9S)-5-glyceryl-2'-deoxycytidine in DNA (cpd42886): reaction: O2 + L-Ascorbate + a 5-methyl-2'-deoxycytidine in DNA <=> CO2 + Glyoxalate + a (8S,9S)-5-glyceryl-2'-deoxycytidine in DNA (rxn54805)
a (8S,9R)-5-glyceryl-2'-deoxycytidine in DNA (cpd42887): reaction: O2 + L-Ascorbate + a 5-methyl-2'-deoxycytidine in DNA <=> CO2 + Glyoxalate + a (8S,9R)-5-glyceryl-2'-deoxycytidine in DNA (rxn54806)
an N(7)-methylguanosine in RNA (cpd42889): reaction: S-Adenosyl-L-methionine + a guanosine in RNA <=> S-Adenosyl-homocysteine + an N(7)-methylguanosine in RNA (rxn54811)
a guanosine in mRNA (cpd42911): reaction: S-Adenosyl-L-methionine + a guanosine in mRNA <=> S-Adenosyl-homocysteine + an N(7)-methylguanosine in mRNA (rxn54885)
an N(7)-methylguanosine in mRNA (cpd42912): reaction: S-Adenosyl-L-methionine + a guanosine in mRNA <=> S-Adenosyl-homocysteine + an N(7)-methylguanosine in mRNA (rxn54885)
an N(7)-methylguanosine in miRNA (cpd42913): reaction: S-Adenosyl-L-methionine + a guanosine in miRNA <=> S-Adenosyl-homocysteine + an N(7)-methylguanosine in miRNA (rxn54886)
a guanosine in miRNA (cpd42914): reaction: S-Adenosyl-L-methionine + a guanosine in miRNA <=> S-Adenosyl-homocysteine + an N(7)-methylguanosine in miRNA (rxn54886)
N-terminal N(alpha)-acetyl-L-alpha-aminoacyl-[protein] (cpd42915): reaction: Acetyl-CoA + an N-terminal L-alpha-aminoacyl-[protein] <=> CoA + H+ + N-terminal N(alpha)-acetyl-L-alpha-aminoacyl-[protein] (rxn49383)
5-methoxyuridine(34) in tRNA (cpd42916): reaction: S-Adenosyl-L-methionine + 5-hydroxyuridine(34) in tRNA <=> S-Adenosyl-homocysteine + H+ + 5-methoxyuridine(34) in tRNA (rxn54889)
S-methyl-L-methionyl-[protein] (cpd42917): reaction: S-Adenosyl-L-methionine + L-methionyl-[protein] <=> S-Adenosyl-homocysteine + S-methyl-L-methionyl-[protein] (rxn54891)
pseudouridine(35) in tRNA(Tyr) (cpd42918): reaction: uridine(35) in tRNA(Tyr) <=> pseudouridine(35) in tRNA(Tyr) (rxn54890)
uridine(35) in tRNA(Tyr) (cpd42919): reaction: uridine(35) in tRNA(Tyr) <=> pseudouridine(35) in tRNA(Tyr) (rxn54890)
a 5'-end triphospho-adenosine in mRNA (cpd42920): reaction: H2O + a 5'-end triphospho-adenosine in mRNA <=> Phosphate + H+ + a 5'-end diphospho-adenosine in mRNA (rxn54938)
a 5'-end triphospho-guanosine in mRNA (cpd42921): reaction: H2O + a 5'-end triphospho-guanosine in mRNA <=> Phosphate + H+ + a 5'-end diphospho-guanosine in mRNA (rxn54939)
a 5'-end (N(7)-methyl 5'-triphosphoguanosine)-(2'-O-methyl-adenosine) in mRNA (cpd42928): reaction: S-Adenosyl-L-methionine + a 5'-end (N(7)-methyl 5'-triphosphoguanosine)-adenosine in mRNA <=> S-Adenosyl-homocysteine + H+ + a 5'-end (N(7)-methyl 5'-triphosphoguanosine)-(2'-O-methyl-adenosine) in mRNA (rxn54946)
a 5'-end (N(7)-methyl 5'-triphosphoguanosine)-(2'-O-methyl-guanosine) in mRNA (cpd42929): reaction: S-Adenosyl-L-methionine + a 5'-end (N(7)-methyl 5'-triphosphoguanosine)-guanosine in mRNA <=> S-Adenosyl-homocysteine + H+ + a 5'-end (N(7)-methyl 5'-triphosphoguanosine)-(2'-O-methyl-guanosine) in mRNA (rxn54947)
a 5'-end (N(7)-methyl 5'-triphosphoguanosine)-adenosine-phospho-ribonucleoside in mRNA (cpd42933): reaction: H2O + a 5'-end (N(7)-methyl 5'-triphosphoguanosine)-adenosine-phospho-ribonucleoside in mRNA <=> H+ + (N(7)-methyl 5'-triphospho-guanosine)-adenosine + a 5'-end phospho-ribonucleoside in mRNA (rxn54952)
a 5'-end (N(7)-methyl 5'-triphosphoguanosine)-guanosine-phospho-ribonucleoside in mRNA (cpd42934): reaction: H2O + a 5'-end (N(7)-methyl 5'-triphosphoguanosine)-guanosine-phospho-ribonucleoside in mRNA <=> H+ + (N(7)-methyl 5'-triphospho-guanosine)-guanosine + a 5'-end phospho-ribonucleoside in mRNA (rxn54953)
a 5'-end NAD(+)-phospho-ribonucleoside in snoRNA (cpd42937): reaction: H2O + a 5'-end NAD(+)-phospho-ribonucleoside in snoRNA <=> NAD + H+ + a 5'-end phospho-ribonucleoside in snoRNA (rxn54954)
a 5'-end phospho-ribonucleoside in snoRNA (cpd42938): reaction: H2O + a 5'-end NAD(+)-phospho-ribonucleoside in snoRNA <=> NAD + H+ + a 5'-end phospho-ribonucleoside in snoRNA (rxn54954)
an N(3)-methylcytidine in RNA (cpd42940): reaction: S-Adenosyl-L-methionine + a cytidine in RNA <=> S-Adenosyl-homocysteine + H+ + an N(3)-methylcytidine in RNA (rxn54955)
an N(3)-methylcytidine in tRNA (cpd42941): reaction: S-Adenosyl-L-methionine + a cytidine in tRNA <=> S-Adenosyl-homocysteine + H+ + an N(3)-methylcytidine in tRNA (rxn54957)
cytidine(32) in tRNA(Arg)(CCU) (cpd42942): reaction: S-Adenosyl-L-methionine + cytidine(32) in tRNA(Arg)(CCU) <=> S-Adenosyl-homocysteine + H+ + N(3)-methylcytidine(32) in tRNA(Arg)(CCU) (rxn54958)
N(3)-methylcytidine(32) in tRNA(Arg)(CCU) (cpd42943): reaction: S-Adenosyl-L-methionine + cytidine(32) in tRNA(Arg)(CCU) <=> S-Adenosyl-homocysteine + H+ + N(3)-methylcytidine(32) in tRNA(Arg)(CCU) (rxn54958)
S-(2,3-dicarboxypropyl)-L-cysteinyl-[protein] (cpd42946): reaction: Itaconate + L-cysteinyl-[protein] <=> S-(2,3-dicarboxypropyl)-L-cysteinyl-[protein] (rxn54974)
N(5)-[4-(S-L-cysteinyl-[protein])-5-methyl-1H-imidazol-2-yl]-L-ornithinyl-[protein] (cpd42947): reaction: 2-Oxopropanal + L-Arginyl-protein + L-cysteinyl-[protein] <=> 2 H2O + H+ + N(5)-[4-(S-L-cysteinyl-[protein])-5-methyl-1H-imidazol-2-yl]-L-ornithinyl-[protein] (rxn55006)
S-(guanosine 3',5'-cyclic phosphate)-L-cysteinyl-[protein] (cpd42948): reaction: 8-nitro-cGMP + L-cysteinyl-[protein] <=> H+ + Nitrite + S-(guanosine 3',5'-cyclic phosphate)-L-cysteinyl-[protein] (rxn55007)
L-seryl-[tyrosine-3-monooxygenase] (cpd42949): reaction: ATP + L-seryl-[tyrosine-3-monooxygenase] <=> ADP + H+ + O-phospho-L-seryl-[tyrosine-3-monooxygenase] (rxn49119)
O-phospho-L-seryl-[tyrosine-3-monooxygenase] (cpd42950): reaction: ATP + L-seryl-[tyrosine-3-monooxygenase] <=> ADP + H+ + O-phospho-L-seryl-[tyrosine-3-monooxygenase] (rxn49119)
a 5-methylcytidine in RNA (cpd42958): reaction: S-Adenosyl-L-methionine + a cytidine in RNA <=> S-Adenosyl-homocysteine + H+ + a 5-methylcytidine in RNA (rxn55059)
a 5-methylcytidine in mRNA (cpd42959): reaction: S-Adenosyl-L-methionine + a cytidine in mRNA <=> S-Adenosyl-homocysteine + H+ + a 5-methylcytidine in mRNA (rxn55060)
a 5-methylcytidine in tRNA (cpd42960): reaction: S-Adenosyl-L-methionine + a cytidine in tRNA <=> S-Adenosyl-homocysteine + H+ + a 5-methylcytidine in tRNA (rxn55061)
L-seryl-[low-density-lipoprotein receptor] (cpd42961): reaction: ATP + L-seryl-[low-density-lipoprotein receptor] <=> ADP + H+ + O-phospho-L-seryl-[low-density-lipoprotein receptor] (rxn49340)
O-phospho-L-seryl-[low-density-lipoprotein receptor] (cpd42962): reaction: ATP + L-seryl-[low-density-lipoprotein receptor] <=> ADP + H+ + O-phospho-L-seryl-[low-density-lipoprotein receptor] (rxn49340)
a 5-methylcytidine in rRNA (cpd42964): reaction: S-Adenosyl-L-methionine + a cytidine in rRNA <=> S-Adenosyl-homocysteine + H+ + a 5-methylcytidine in rRNA (rxn55065)
cytidine(50) in tRNA (cpd42965): reaction: S-Adenosyl-L-methionine + cytidine(50) in tRNA <=> S-Adenosyl-homocysteine + H+ + 5-methylcytidine(50) in tRNA (rxn55066)
5-methylcytidine(50) in tRNA (cpd42966): reaction: S-Adenosyl-L-methionine + cytidine(50) in tRNA <=> S-Adenosyl-homocysteine + H+ + 5-methylcytidine(50) in tRNA (rxn55066)
5-methylcytidine(72) in tRNA(Cys) (cpd42968): reaction: S-Adenosyl-L-methionine + cytidine(72) in tRNA(Cys) <=> S-Adenosyl-homocysteine + H+ + 5-methylcytidine(72) in tRNA(Cys) (rxn55086)
cytidine(72) in tRNA(Cys) (cpd42969): reaction: S-Adenosyl-L-methionine + cytidine(72) in tRNA(Cys) <=> S-Adenosyl-homocysteine + H+ + 5-methylcytidine(72) in tRNA(Cys) (rxn55086)
5-methylcytidine(72) in tRNA(Thr) (cpd42970): reaction: S-Adenosyl-L-methionine + cytidine(72) in tRNA(Thr) <=> S-Adenosyl-homocysteine + H+ + 5-methylcytidine(72) in tRNA(Thr) (rxn49389)
cytidine(72) in tRNA(Thr) (cpd42971): reaction: S-Adenosyl-L-methionine + cytidine(72) in tRNA(Thr) <=> S-Adenosyl-homocysteine + H+ + 5-methylcytidine(72) in tRNA(Thr) (rxn49389)
L-seryl-[sulfatase] (cpd42972): reaction: S-Adenosyl-L-methionine + L-seryl-[sulfatase] <=> L-Methionine + H+ + 5'-Deoxyadenosine + 3-oxo-L-alanyl-[sulfatase] (rxn49155)
[DsbD protein]-dithiol (cpd42977): reaction: trdox + [DsbD protein]-dithiol <=> thioredoxin-dithiol + [DsbD protein]-disulfide (rxn55089)
4-chloro-L-threonyl-[peptidyl-carrier protein] (cpd42983): reaction: O2 + 2-Oxoglutarate + H+ + Cl- + L-threonyl-[peptidyl-carrier protein] <=> H2O + CO2 + Succinate + 4-chloro-L-threonyl-[peptidyl-carrier protein] (rxn54165)
N(6),N(6),N(6)-trimethyl-L-lysyl-[histone] (cpd42986): reaction: S-Adenosyl-L-methionine + N(6),N(6)-dimethyl-L-lysyl-[histone] <=> S-Adenosyl-homocysteine + H+ + N(6),N(6),N(6)-trimethyl-L-lysyl-[histone] (rxn49437)
3-amino-5-hydroxybenzoyl-[aryl-carrier protein] (cpd42992): reaction: ATP + AHBA + holo-[aryl-carrier protein] <=> PPi + AMP + 3-amino-5-hydroxybenzoyl-[aryl-carrier protein] (rxn55269)
glycyl-[protein] (cpd42993): reaction: S-Adenosyl-L-methionine + Reduced flavodoxin + glycyl-[protein] <=> L-Methionine + H+ + 5'-Deoxyadenosine + semiquinone [flavodoxin] + glycin-2-yl radical-[protein] (rxn55167)
glycin-2-yl radical-[protein] (cpd42994): reaction: S-Adenosyl-L-methionine + Reduced flavodoxin + glycyl-[protein] <=> L-Methionine + H+ + 5'-Deoxyadenosine + semiquinone [flavodoxin] + glycin-2-yl radical-[protein] (rxn55167)
cytidine(72) in tRNA (cpd42995): reaction: S-Adenosyl-L-methionine + cytidine(72) in tRNA <=> S-Adenosyl-homocysteine + H+ + 5-methylcytidine(72) in tRNA (rxn55168)
5-methylcytidine(72) in tRNA (cpd42996): reaction: S-Adenosyl-L-methionine + cytidine(72) in tRNA <=> S-Adenosyl-homocysteine + H+ + 5-methylcytidine(72) in tRNA (rxn55168)
N(6)-lactoyl-L-lysyl-[protein] (cpd42998): reaction: Lactoyl-CoAs + L-lysyl-[protein] <=> CoA + H+ + N(6)-lactoyl-L-lysyl-[protein] (rxn55170)
cytidine(2499) in 23S rRNA (cpd42999): reaction: S-Adenosyl-L-methionine + cytidine(2499) in 23S rRNA <=> S-Adenosyl-homocysteine + H+ + 5-methylcytidine(2499) in 23S rRNA (rxn55174)
5-methylcytidine(2499) in 23S rRNA (cpd43000): reaction: S-Adenosyl-L-methionine + cytidine(2499) in 23S rRNA <=> S-Adenosyl-homocysteine + H+ + 5-methylcytidine(2499) in 23S rRNA (rxn55174)
3-O-(beta-D-xylosyl)-L-seryl-[EGF-like domain protein] (cpd43002): reaction: UDP-xylose + L-seryl-[EGF-like domain protein] <=> UDP + H+ + 3-O-(beta-D-xylosyl)-L-seryl-[EGF-like domain protein] (rxn55175)
a cytidine dimer in DNA (cpd43003): reaction: a cytidine(6-4)cytidine in DNA <=> H+ + a cytidine dimer in DNA (rxn55219)
a thymine-cytidine dinucleotide in DNA (cpd43004): reaction: a thymidine(6-4)cytidine in DNA <=> a thymine-cytidine dinucleotide in DNA (rxn55220)
a cytidine-thymine dinucleotide in DNA (cpd43005): reaction: a cytidine(6-4)thymidine in DNA <=> a cytidine-thymine dinucleotide in DNA (rxn55221)
a thymidine(6-4)thymidine in DNA (cpd43006): reaction: a thymidine(6-4)thymidine in DNA <=> a thymidine dimer in DNA (rxn55218)
a thymidine(6-4)cytidine in DNA (cpd43007): reaction: a thymidine(6-4)cytidine in DNA <=> a thymine-cytidine dinucleotide in DNA (rxn55220)